Ortholog: antithrombin III
KEGG ortholog K03911
Symbol: SERPINC1, AT3

Pathways:
- Complement and coagulation cascades (map04610)

Diseases:
- Inherited thrombophilia (H00223)
- Antithrombin III deficiency (H01381)
- Deep vein thrombosis (H01723)

Functional classification:
- KEGG Orthology (KO) > Brite Hierarchies > Protein families: metabolism > Peptidases and inhibitors
- KEGG Orthology (KO) > Brite Hierarchies > Protein families: signaling and cellular processes > Exosome
- KEGG Orthology (KO) > Brite Hierarchies > Protein families: signaling and cellular processes > Glycosaminoglycan binding proteins
- Peptidases and inhibitors > Peptidase inhibitors > Family I4: serpin family
- Exosome > Exosomal proteins > Exosomal proteins of other cancer cells
- Glycosaminoglycan binding proteins > Heparan sulfate / Heparin > Coagulation and fibrinolysis

Genes in model organisms:
- Homo sapiens (human): SERPINC1
- Mus musculus (house mouse): Serpinc1
- Rattus norvegicus (rat): Serpinc1
- Danio rerio (zebrafish): serpinc1

Cross-references:
- GO: 0004867

References:
- Szabo R et al. Matriptase-3 is a novel phylogenetically preserved membrane-anchored serine protease with broad serpin reactivity. Biochem J 390:231-42 (2005) doi:10.1042/BJ20050299
